ERG28 (SGD:S000000846)
Organism: Saccharomyces cerevisiae S288C
Type: Gene Ontology causal activity model

Annotated activities:
- ERG28 acts in ergosterol biosynthetic process [PMID 10929718]
- ERG28 has protein-macromolecule adaptor activity; input ERG27 [PMID 12119386]
- ERG28 has protein-macromolecule adaptor activity; input ERG6 [PMID 15522820]
Other statements:
- ERG28 (located in endoplasmic reticulum membrane) [PMID 12119386]
- ERG28 (located in endoplasmic reticulum) [PMID 26928762]